C1b-C1b:C1z+*-*+C1z:C2b-C2b; C1z-C2y:O2x-*:C1a+C1z+N1y-C1a+C5x+N2y; C1z-C5x:C1b-*:C1z+C5x+O2x-C2y+C1z+O5x; C5x-C1z:*-C1b:C1z+C8y+O5x-C5x+C8y+O1a; N1y-N2y:*-*:C1z+C8y+O1b-C2y+C8y+O3a; O2x-O5x:C1z-*:C1z-C5x
KEGG reaction class RC03424 (atom-type changes at the reaction centre, the different atoms and the matched atoms)

## Substrate-product pairs
- 4-Hydroxy-2-methyl-3-oxo-4-[(2E,6E)-farnesyl]-3,4-dihydroquinoline 1-oxide / Aurachin C epoxide

## Reactions
- Aurachin C epoxide <=> 4-Hydroxy-2-methyl-3-oxo-4-[(2E,6E)-farnesyl]-3,4-dihydroquinoline 1-oxide (R11386)
